NBP1 (SGD:S000004449)
Organism: Saccharomyces cerevisiae S288C
Type: Gene Ontology causal activity model

Annotated activities:
- NBP1 has lipid binding [direct assay: PMID 21785410]
- NBP1 acts in spindle pole body localization [mutant phenotype: PMID 21785410]
- NBP1 acts in spindle pole body duplication [genetic interaction: PMID 16436507]
Other statements:
- NBP1 (located in central plaque of spindle pole body) [direct assay: PMID 16436507]
- NBP1 (located in nuclear inner membrane) [direct assay: PMID 21785410]
- NBP1 (located in spindle pole body) [direct assay: PMID 16436507]